Ankrah2021 - Genome scale metabolic model of Drosophila gut microbe Acetobacter tropicalis (BioModels MODEL2002040004): Vitamin B12 (cobalamin) biosynthesis
Organism: Acetobacter tropicalis
33 reactions and 22 genes.

- S-Adenosyl-L-methionine + dihydrosirohydrochlorin => S-Adenosyl-L-homocysteine + H+ + Precorrin 3 A in the cytoplasm. Precorrin-2 C20-methyltransferase (EC 2.1.1.130), encoded by AtDm6_2500.
- H+ + 0.5 O2 + Precorrin 3 A => Precorrin 3B in the cytoplasm. PRE3A (EC 1.14.13.83), encoded by AtDm6_2498.
- S-Adenosyl-L-methionine + Precorrin 3B => S-Adenosyl-L-homocysteine + 3 H+ + Precorrin 4 in the cytoplasm. Precorrin-3B C17-methyltransferase (EC 2.1.1.131), encoded by AtDm6_2501.
- S-Adenosyl-L-methionine + Precorrin 4 => S-Adenosyl-L-homocysteine + H+ + Precorrin 5 in the cytoplasm. Precorrin-4 C11-methyltransferase (EC 2.1.1.133), encoded by AtDm6_2505.
- S-Adenosyl-L-methionine + H2O + Precorrin 5 => Acetate + S-Adenosyl-L-homocysteine + H+ + Precorrin 6A in the cytoplasm. Precorrin 5 <=> Precorrin 6X (EC 2.1.1.152), encoded by AtDm6_2507.
- H+ + NADPH + Precorrin 6A => NADP+ + Precorrin 6B in the cytoplasm. Precorrin-6A reductase (EC 1.3.1.54), encoded by AtDm6_2502.
- 2 S-Adenosyl-L-methionine + Precorrin 6B => 2 S-Adenosyl-L-homocysteine + CO2 + 2 H+ + Precorrin 8 in the cytoplasm. Precorrin-6Y C5,15-methyltransferase (decarboxylating) (EC 2.1.1.132), encoded by AtDm6_2503.
- H+ + Precorrin 8 => Hydrogenobyrinate in the cytoplasm. Precorrin-8X methylmutase (EC 5.4.99.61), encoded by AtDm6_2499.
- 2 ATP + 2 L-Glutamine + H2O + Hydrogenobyrinate => 2 ADP + 2 L-Glutamate + 2 H+ + Hydrogenobyrinate a,c diamide + Diphosphate in the cytoplasm. Hydrogenobyrinate  <=> Hydrogenobyrinate a,c diamide (EC 6.3.5.9), encoded by AtDm6_2506.
- ATP + Co2+ + H2O + Hydrogenobyrinate a,c diamide => ADP + Cob(II)yrinate a,c diamide + 2 H+ + Phosphate in the cytoplasm. Cobaltochelatase (EC 6.6.1.2), encoded by AtDm6_2911 and AtDm6_2910.
- 2 Cob(II)yrinate a,c diamide + Reduced FMN => 2 Cob(I)yrinate a,c diamide + FMN + 2 H+ in the cytoplasm. Cob(II)yrinic acid a,c-diamide reductase (EC 1.16.8.1), encoded by AtDm6_0940.
- ATP + Cob(I)yrinate a,c diamide + H+ => Adenosyl cobyrinate diamide + Inorganic triphosphate in the cytoplasm. Cob(I)yrinic acid a,c-diamide adenosyltransferase (EC 2.5.1.17), encoded by AtDm6_0577.
- Adenosyl cobyrinate diamide + 4 ATP + 4 L-Glutamine + 4 H2O => Adenosyl-cobyric acid + 4 ADP + 4 L-Glutamate + 4 H+ + 4 Phosphate in the cytoplasm. Adenosylcobyric acid synthase (glutamine-hydrolysing) (EC 6.3.5.10), encoded by AtDm6_0578.
- Adenosyl-cobyric acid + 1-Aminopropan-2-ol + ATP => Adenosyl cobinamide + ADP + H+ + Phosphate in the cytoplasm. Adenosylcobinamide-phosphate synthase (EC 6.3.1.10), encoded by AtDm6_0941.
- ATP + Cobinamide + H+ <=> Adenosyl cobinamide + Inorganic triphosphate in the cytoplasm. Cobinamide adenyltransferase (EC 2.5.1.17), encoded by AtDm6_0577.
- Adenosyl cobinamide + ATP => Adenosyl cobinamide phosphate + ADP + H+ in the cytoplasm. Adenosyl cobinamide kinase (EC 2.7.1.156), encoded by AtDm6_1673.
- Adenosyl cobinamide phosphate + GTP + H+ => Adenosine-GDP-cobinamide + Diphosphate in the cytoplasm. Adenosyl cobinamide phosphate guanyltransferase (EC 2.7.7.62), encoded by AtDm6_1673.
- Adenosine-GDP-cobinamide + N1-(alpha-D-ribosyl)-5,6-dimethylbenzimidazole => Adenosylcobalamin + GMP + H+ in the cytoplasm. Adenosylcobalamin 5'-phosphate synthase (EC 2.7.8.26), encoded by AtDm6_1671.
- ATP + Cob(I)alamin + H+ <=> Adenosylcobalamin + Inorganic triphosphate in the cytoplasm. Cob(I)alamin adenosyltransferase (EC 2.5.1.17), encoded by AtDm6_0577.
- Adenosyl-cobyric acid + D-1-Aminopropan-2-ol O-phosphate + ATP => Adenosyl cobinamide phosphate + ADP + H+ + Phosphate in the cytoplasm. Adenosylcobinamide-phosphate synthase (EC 6.3.1.10), encoded by AtDm6_0941.
- Co2+ + dihydrosirohydrochlorin => Cobalt-precorrin-2 + 2 H+ in the cytoplasm. Sirohydrochlorin cobaltochelatase (EC 4.99.1.3), no gene assigned.
- S-Adenosyl-L-methionine + Cobalt-precorrin-2 => S-Adenosyl-L-homocysteine + Cobalt-precorrin 3 + H+ in the cytoplasm. Precorrin-2 C20-methyltransferase (EC 2.1.1.151), encoded by AtDm6_2500.
- S-Adenosyl-L-methionine + Cobalt-precorrin 3 => S-Adenosyl-L-homocysteine + Cobalt-precorrin 4 in the cytoplasm. Precorrin-3B C17-methyltransferase (EC 2.1.1.131), encoded by AtDm6_2501.
- S-Adenosyl-L-methionine + Cobalt-precorrin 4 => S-Adenosyl-L-homocysteine + Cobalt-precorrin 5 + 2 H+ in the cytoplasm. Precorrin-4 C11-methyltransferase (EC 2.1.1.271), encoded by AtDm6_2505.
- S-Adenosyl-L-methionine + Cobalt-precorrin 5 + H2O => Acetaldehyde + S-Adenosyl-L-homocysteine + Cobalt-precorrin 6 + H+ in the cytoplasm. Precorrin-5 C1-methyltransferase (EC 3.7.1.12, 2.1.1.195), encoded by AtDm6_2504.
- Cobalt-precorrin 6 + H+ + NADPH => Cobalt-dihydro-precorrin 6 + NADP+ in the cytoplasm. Precorrin-6A reductase (EC 1.3.1.106), encoded by AtDm6_2502.
- S-Adenosyl-L-methionine + Cobalt-dihydro-precorrin 6 => S-Adenosyl-L-homocysteine + CO2 + Cobalt-precorrin-7 + H+ in the cytoplasm. Precorrin-6Y C5,15-methyltransferase (decarboxylating) (EC 2.1.1.196), encoded by AtDm6_2503.
- S-Adenosyl-L-methionine + Cobalt-precorrin-7 => S-Adenosyl-L-homocysteine + Cobalt-precorrin 8 in the cytoplasm. CPC7MT (EC 2.1.1.289), encoded by AtDm6_2503.
- Cobalt-precorrin 8 => Cobyrinate in the cytoplasm. Precorrin-8X methylmutase (EC 5.4.99.60), encoded by AtDm6_2499.
- 2 ATP + Cobyrinate + 2 L-Glutamine + 2 H2O => 2 ADP + Cob(II)yrinate a,c diamide + 2 L-Glutamate + 2 H+ + 2 Phosphate in the cytoplasm. Cob(II)yrinate a,c-diamide synthase (glutamine-hydrolysing) (EC 6.3.5.11), encoded by AtDm6_2506.
- H+ + L-Threonine O-3-phosphate => D-1-Aminopropan-2-ol O-phosphate + CO2 in the cytoplasm. THRPD (EC 4.1.1.81), encoded by AtDm6_0943.
- 5,6-Dimethylbenzimidazole + Nicotinate D-ribonucleotide => N1-(5-Phospho-alpha-D-ribosyl)-5,6-dimethylbenzimidazole + H+ + Nicotinate in the cytoplasm. Nicotinate-nucleotide dimethylbenzimidazole phosphoribosyltransferase (EC 2.4.2.21), encoded by AtDm6_1672.
- N1-(5-Phospho-alpha-D-ribosyl)-5,6-dimethylbenzimidazole + H2O => Phosphate + N1-(alpha-D-ribosyl)-5,6-dimethylbenzimidazole in the cytoplasm. Alpha-ribazole 5-phosphate phosphatase (EC 3.1.3.73), encoded by AtDm6_3677 or AtDm6_0576.